MNXR177546: RXN-9688.c

Reaction: osthenol (MNXM20099) = (R)-columbianetin (MNXM735873)
Not balanced or not checked.
Compounds:
- osthenol (MNXM20099; chebi:81485), C14H14O3, charge 0, SMILES CC(C)=CCC1=C2OC(=O)C=CC2=CC=C1O
- (R)-columbianetin (MNXM735873; chebi:3828), C14H14O4, charge 0, SMILES CC(C)(O)[C@H]1CC2=C(C=CC3=C2OC(=O)C=C3)O1

The same reaction in each source database:
- ModelSEED rxn25767 (RXN-9688.c): Osthenol = Columbianetin
